# AMT1-1 - AMT1-3 heterotrimer, variant 2
Organism: Arabidopsis thaliana
Complex Portal accession: CPX-3583
Also called: [AMT1;1]2[AMT1;3]
Assembly: Heterotrimer

High affinity ammonium transporter complex that enables the transfer of ammonium across the plasma membrane into the cell under nitrogen-deficient growth conditions. Critical for allosteric regulation of transport activity which enables plant roots to repress ammonium uptake at elevated ammonium supplies.

Properties: Interaction between the nonphosphorylated, cytosolic C terminus of one subunit and the pore region of a neighbouring subunit opens the pore. C-terminal phosphorylation of any one subunit leads to trans-inactivation of the whole complex.

Gene Ontology: plasma membrane (GO:0005886); ammonium transmembrane transporter activity (GO:0008519); ammonium transmembrane transport (GO:0072488); ammonium transmembrane transporter complex (GO:0110067)

Components:
1. AMT1-1 (Ammonium transporter 1 member 1, UniProt P54144), 2 copies
2. AMT1-3 (Ammonium transporter 1 member 3, UniProt Q9SQH9), 1 copy

Evidence: physical interaction evidence used in manual assertion (ECO:0000353); intact:EBI-16716522
References: PMID 17026539